Ortholog: formic-like protein
KEGG ortholog K23957
Symbol: FMNL

[Pathways]
* Cytoskeleton in muscle cells (map04820)

[Functional classification]
* KEGG Orthology (KO) > Brite Hierarchies > Protein families: signaling and cellular processes > Cytoskeleton proteins
* Cytoskeleton proteins > Eukaryotic cytoskeleton proteins > Actin filaments / Microfilaments > Actin-binding proteins > Formins

[Genes in model organisms]
* Homo sapiens (human): FMNL2, FMNL1, FMNL3
* Mus musculus (house mouse): Fmnl3, Fmnl1, Fmnl2
* Drosophila melanogaster (fruit fly): Frl
* Caenorhabditis elegans (nematode): frl-1
* Rattus norvegicus (rat): Fmnl1, Fmnl3, Fmnl2
* Danio rerio (zebrafish): fmnl2a, fmnl1b, fmnl3, fmnl2b, fmnl1a

[References]
* Aronsson FC et al. The NIK protein kinase and C17orf1 genes: chromosomal mapping, gene structures and mutational screening in frontotemporal dementia and parkinsonism linked to chromosome 17. Hum Genet 103:340-5 (1998) PMID:9799091
